EC 3.4.11.B3: Sulfolobus solfataricus aminopeptidase (BRENDA)
Reaction: Preferentially hydrolyzes Xaa-/-Yaa-, in which Xaa is preferentially a non-polar amino acid, L-Ala or L-Leu. When Xaa is L-Phe or a polar amino acid residue like L-Gly or a basic amino acid residue like L-Lys and L-Arg the rates of hydrolysis are lower
Class: Hydrolases > Acting on peptide bonds (peptidases) > Aminopeptidases
Synonyms: intracellular Sulfolobus aminopeptidase

Protein:
- Saccharolobus solfataricus [Hanner 1990]
- ape2 (P95928); Saccharolobus solfataricus [Condo 1998]

Substrates and products:
- no activity with N-acetyl-L-phenylalanine, N-acetyl-L-leucine, N-benzoyl-L-arginine; Saccharolobus solfataricus [Hanner 1990]
- glycyl 4-nitroanilide + H2O -> glycine + 4-nitroaniline (11% of the activity compared to L-Leu-4-nitroanilide); Saccharolobus solfataricus [Hanner 1990]
- L-alanyl 4-nitroanilide + H2O -> L-alanine + 4-nitroaniline (118% of the activity compared to L-Leu-4-nitroanilide); Saccharolobus solfataricus [Hanner 1990]
- L-alanyl 4-nitroanilide + H2O -> L-alanine + 4-nitroaniline (about 70% of the activity compared to L-leucyl 4-nitroanilide); Saccharolobus solfataricus [Condo 1998]
- L-arginyl 4-nitroanilide + H2O -> L-arginine + 4-nitroaniline (63% of the activity compared to L-Leu-4-nitroanilide); Saccharolobus solfataricus [Hanner 1990]
- L-arginyl 4-nitroanilide + H2O -> L-arginine + 4-nitroaniline (about 30% of the activity compared to L-leucyl 4-nitroanilide); Saccharolobus solfataricus [Condo 1998]
- L-leucyl 4-nitroanilide + H2O -> L-leucine + 4-nitroaniline; Saccharolobus solfataricus [Condo 1998, Hanner 1990]
- L-lysyl 4-nitroanilide + H2O -> L-lysine + 4-nitroaniline (15% of the activity compared to L-Leu-4-nitroanilide); Saccharolobus solfataricus [Hanner 1990]
- L-lysyl 4-nitroanilide + H2O -> L-lysine + 4-nitroaniline (about 15% of the activity compared to L-leucyl 4-nitroanilide); Saccharolobus solfataricus [Condo 1998]
- L-methionyl 4-nitroanilide + H2O -> L-methionine + 4-nitroaniline (about 70% of the activity compared to L-leucyl 4-nitroanilide); Saccharolobus solfataricus [Condo 1998]
- L-phenylalanyl 4-nitroanilide + H2O -> L-phenylalanine + 4-nitroaniline (62% of the activity compared to L-Leu-4-nitroanilide); Saccharolobus solfataricus [Hanner 1990]
- L-phenylalanyl 4-nitroanilide + H2O -> L-phenylalanine + 4-nitroaniline (about 35% of the activity compared to L-leucyl 4-nitroanilide); Saccharolobus solfataricus [Condo 1998]
- L-prolyl 4-nitroanilide + H2O -> L-proline + 4-nitroaniline (about 20% of the activity compared to L-leucyl 4-nitroanilide); Saccharolobus solfataricus [Condo 1998]

Metals and ions:
- Co2+ (1 mM, restores enzyme activity after inhibition with EDTA); Saccharolobus solfataricus [Hanner 1990]
- Mn2+ (1 mM, restores enzyme activity after inhibition with EDTA); Saccharolobus solfataricus [Hanner 1990]
- Zn2+ (zinc-dependent enzyme); Saccharolobus solfataricus [Condo 1998]

Inhibitors (-):
- no inhibition by PMSF, TLCK or soybean trypsin inhibitor; Saccharolobus solfataricus [Hanner 1990]
- puromycin shows weak inhibitory effect; Saccharolobus solfataricus [Condo 1998]
- acetic acid (1%, 86% inhibition); Saccharolobus solfataricus [Hanner 1990]
- acetonitrile (10%, 26% inhibition); Saccharolobus solfataricus [Hanner 1990]
- bestatin (1 mM, 97% inhibition); Saccharolobus solfataricus [Hanner 1990]
- EDTA (1 mM, complete inhibition); Saccharolobus solfataricus [Condo 1998, Hanner 1990]
- ethanol (10%, complete inhibition); Saccharolobus solfataricus [Hanner 1990]
- mercaptoethanol (1%, 56% inhibition); Saccharolobus solfataricus [Hanner 1990]
- SDS (0.1%, complete inhibition); Saccharolobus solfataricus [Hanner 1990]

KM:
- 0.1 mM for L-leucyl 4-nitroanilide (pH 7.0, 70°C); Saccharolobus solfataricus [Hanner 1990]
- 0.21 mM for L-alanyl 4-nitroanilide (pH 7.0, 70°C); Saccharolobus solfataricus [Hanner 1990]

Specific activity:
- 0.225 µmol/min/mg (pH 7.0, 70°C); Saccharolobus solfataricus [Hanner 1990]

Localisation:
- intracellular; Saccharolobus solfataricus [Hanner 1990]

Post-translational modification:
- phosphoprotein; Saccharolobus solfataricus [Condo 1998]

Subunits:
- x * 90000, SDS-PAGE; Saccharolobus solfataricus [Condo 1998]
- homotetramer (4 * 80000, SDS-PAGE); Saccharolobus solfataricus [Hanner 1990]

Molecular weight:
- 320000 Da (gel filtration); Saccharolobus solfataricus [Hanner 1990]
- 80000 Da (4 * 80000, SDS-PAGE); Saccharolobus solfataricus [Hanner 1990]
- 90000 Da (x * 90000, SDS-PAGE); Saccharolobus solfataricus [Condo 1998]

pH optimum:
- 6; Saccharolobus solfataricus [Condo 1998]
- 6.8; Saccharolobus solfataricus [Hanner 1990]

pH range:
- 5-7; Saccharolobus solfataricus [Condo 1998]
- 5.5-7.5 (pH 5.5: about 45% of maximal activity, pH 7.5: about 65% of maximal activity); Saccharolobus solfataricus [Hanner 1990]

Temperature optimum:
- 75 °C (adition of 0.05 mM each of Co2+, Mn2+, Mg2+, Ca2+ and Zn2+ has no effect on the temperature optimum. At higher concentrations of divalent metal ions a decrease of activity occurs); Saccharolobus solfataricus [Hanner 1990]
- 80 °C; Saccharolobus solfataricus [Condo 1998]

Temperature range:
- 60-90 °C (60°C: about 60% of maximal activity, 90°C: about 35% of maximal activity); Saccharolobus solfataricus [Hanner 1990]
- 80-95 °C (80°C: optimum, 95°C: 40% of maximal activity, no activity below 30°C); Saccharolobus solfataricus [Condo 1998]

pI:
- 4.4 (isoelectric focusing); Saccharolobus solfataricus [Hanner 1990]

pH stability:
- 3-9 (14 h, at least 70% residual activity); Saccharolobus solfataricus [Hanner 1990]

Thermal stability:
- 75 °C (15 min, activity decreases to 10% in absence of Co2+, in presence of 0.05 mM the remaining activity is 76%); Saccharolobus solfataricus [Hanner 1990]
- 85 °C (15 min, complete loss of activity in absence of Co2+, in presence of 0.05 mM the remaining activity is 60%); Saccharolobus solfataricus [Hanner 1990]

Names used:
- intracellular Sulfolobus aminopeptidase; Saccharolobus solfataricus [Hanner 1990]

References:
[Condo 1998] Condo, I.; Ruggero, D.; Reinhardt, R.; Londei, P. A novel aminopeptidase associated with the 60 kDa chaperonin in the thermophilic archaeon Sulfolobus solfataricus (1998), Mol. Microbiol., 29, 775-785.
[Hanner 1990] Hanner, M.; Redl, B.; Stöffler, G. Isolation and characterization of an intracellular aminopeptidase from the extreme thermophilic archaebacterium Sulfolobus solfataricus (1990), Biochim. Biophys. Acta, 1033, 148-153.